Phospholipid metabolism in Mycoplasmopsis synoviae (strain 53) (Mycoplasma synoviae)

Class: Lipid metabolism

Member: Glycerol-3-phosphate acyltransferase, gene plsY (MS53_0020), UniProt Q4A729, EC 2.3.1.275
  an acyl phosphate + sn-glycerol 3-phosphate = a 1-acyl-sn-glycero-3-phosphate + phosphate [RHEA:34075]
  Location: Cell membrane; Multi-pass membrane protein
  Function: Catalyzes the transfer of an acyl group from acyl-phosphate (acyl-PO(4)) to glycerol-3-phosphate (G3P) to form lysophosphatidic acid (LPA). This enzyme utilizes acyl-phosphate as fatty acyl donor, but not acyl-CoA or acyl-ACP.
  Evidence for the pathway: by sequence model
